LG100754
Type: synthetic organic

Targets:
1. Peroxisome proliferator-activated receptor-γ [PPARG] (agonist, full agonist, non-selective; human; PMID 11463859, 11877384)
2. Retinoid X receptor-α [RXRA] (antagonist; pIC50 8.5; human; PMID 11463859)
3. Retinoid X receptor-β [RXRB] (antagonist; pIC50 8.0; human; PMID 11463859, 11877384, 8837780)
4. Retinoid X receptor-γ (antagonist; pKi 7.9; PMID 8837780)